Idi2, isopentenyl-diphosphate delta isomerase 2 (Mus musculus)

Lipid-related gene in the LIPID MAPS Proteome Database (LMP006487). Gene ID 320581. UniProt Q8BFZ6.

Synonyms: 4833405L16Rik; IPPI2
Alternate names: isopentenyl-diphosphate delta-isomerase 2; IPP isomerase 2; isopentenyl pyrophosphate isomerase 2; isopentenyl-diphosphate Delta-isomerase 2; isopentenyl diphosphate delta-isomerase type 2
Map Location: 13 A1 13
EC Number: 5.3.3.2
Catalytic Activity: Isopentenyl diphosphate = dimethylallyl diphosphate.
Cofactor: Name=Mg(2+); Xref=ChEBI:CHEBI:18420; Evidence={ECO:0000250}; Note=Binds 1 Mg(2+) ion per subunit. {ECO:0000250};
Function: Catalyzes the 1,3-allylic rearrangement of the homoallylic substrate isopentenyl (IPP) to its highly electrophilic allylic isomer, dimethylallyl diphosphate (DMAPP). {ECO:0000250}.
Pathway: Isoprenoid biosynthesis; dimethylallyl diphosphate biosynthesis; dimethylallyl diphosphate from isopentenyl diphosphate: step 1/1.
Similarity: Belongs to the IPP isomerase type 1 family. {ECO:0000305}.
Similarity: Contains 1 nudix hydrolase domain. {ECO:0000255 PROSITE-ProRule:PRU00794}.
Subcellular Location: Peroxisome {ECO:0000250}.
KEGG pathways: Metabolic pathways; Terpenoid backbone biosynthesis
Reactome pathways: Cholesterol biosynthesis
GO function: hydrolase activity (IEA); isopentenyl-diphosphate delta-isomerase activity (IEA); metal ion binding (IEA)
GO process: cholesterol biosynthetic process (IEA); dimethylallyl diphosphate biosynthetic process (IEA); isoprenoid biosynthetic process (IEA); negative regulation of cholesterol biosynthetic process (IDA)
GO component: peroxisome (IEA)
Domains: Isopentenyl-diphosphate delta-isomerase, type 1; NUDIX hydrolase domain; NUDIX hydrolase domain-like